Reaction: S-Adenosyl-L-methionine + 5-Butylresorcinol <-> S-Adenosyl-L-homocysteine + 3-Methoxy-5-butylphenol (SABIO-RK)

Sorghum bicolor: enzyme, OMT3 (A8QW53). Source: A functional genomics investigation of allelochemical biosynthesis in Sorghum bicolor root hairs (PMID 17998204).
  - 5-Butylresorcinol + S-Adenosyl-L-methionine => S-Adenosyl-L-homocysteine + 3-Methoxy-5-butylphenol; tissue root hair; rate law Michaelis-Menten; recombinant; 30 °C; kcat 0.00039 s^-1, kcat/Km(5-Butylresorcinol) 0.81 M^-1 s^-1, concentration(5-Butylresorcinol) 1e-05 to 0.01 M, concentration(unknown compound) 0.13 mg/ml, Km(5-Butylresorcinol) 0.000481 M, Vmax 9.2e-09 mol s^-1 g^-1